# hsa-miR-485-5p
Organism: Homo sapiens
Identifier: MIMAT0002175

Regulation collected from pathway and interaction resources:
HNF4A (Hepatocyte nuclear factor 4-alpha) induces transcription of hsa-miR-485-5p [TransmiR; PMID 23775631]